Relations of Homo sapiens AUP1 in Comparative Toxicogenomics Database, through Pathway Commons

AUP1 is affected by 17beta-estradiol [PMID 22574217]; FR900359 [PMID 37730182]; N(alpha)-methyl-L-tryptophan [PMID 31054353]; T-2 toxin [PMID 31863870]; aristolochic acid A [PMID 33212167]; bisphenol A [PMID 21786754, 30903817, 34186270]; caffeine [PMID 35688186]; cyclosporin A [PMID 25562108]; diazinon [PMID 22964155]; disodium selenite [PMID 18175754]; sunitinib [PMID 31533062]; valproic acid [PMID 23179753].